Transporters pathway in Xylella fastidiosa (part 1 of 2)
Subsystem of Oliveira2022 - GSM Model of the Xylella fastidiosa’s_iMS508 (BioModels MODEL2205020002), a genome-scale metabolic model of Xylella fastidiosa. It holds 243 reactions and 36 genes.

1. 1.0D-Alanine(perip)+1.0H+(perip)=>1.0D-Alanine(cytop)+1.0H+(cytop)
   H+ [periplasmic] + D-Alanine [periplasmic] → D-Alanine [cytoplasmic] + H+ [cytoplasmic]
   Genes: B9J09_RS03875 or B9J09_RS03880 or B9J09_RS01795

2. L-Alanine(extr)<=>L-Alanine(perip)
   L-Alanine [extracellular] ⇌ L-Alanine [periplasmic]

3. 1.0L-Alanine(perip)=>1.0L-Alanine(cytop)
   L-Alanine [periplasmic] → L-Alanine [cytoplasmic]
   Genes: B9J09_RS03640

4. 1.0L-Alanine(perip)+1.0H+(perip)=>1.0L-Alanine(cytop)+1.0H+(cytop)
   H+ [periplasmic] + L-Alanine [periplasmic] → L-Alanine [cytoplasmic] + H+ [cytoplasmic]
   Genes: B9J09_RS03875 or B9J09_RS03880 or B9J09_RS01795

5. Oxygen(extr)<=>Oxygen(perip)
   Oxygen [extracellular] ⇌ Oxygen [periplasmic]

6. 1.0Glycolate(perip)+1.0H+(perip)<=>1.0Glycolate(cytop)+1.0H+(cytop)
   H+ [periplasmic] + Glycolate [periplasmic] ⇌ Glycolate [cytoplasmic] + H+ [cytoplasmic]
   Genes: B9J09_RS03680

7. L-Glutamine(extr)<=>L-Glutamine(perip)
   L-Glutamine [extracellular] ⇌ L-Glutamine [periplasmic]

8. 1.0L-Glutamine(perip)=>1.0L-Glutamine(cytop)
   L-Glutamine [periplasmic] → L-Glutamine [cytoplasmic]
   Genes: B9J09_RS03640

9. 1.0L-Glutamine(perip)+1.0H+(perip)=>1.0H+(cytop)+1.0L-Glutamine(cytop)
   L-Glutamine [periplasmic] + H+ [periplasmic] → L-Glutamine [cytoplasmic] + H+ [cytoplasmic]
   Genes: B9J09_RS03875 or B9J09_RS03880 or B9J09_RS01795

10. (S)-Malate(extr)<=>(S)-Malate(perip)
   (S)-Malate [extracellular] ⇌ (S)-Malate [periplasmic]

11. 1.0(S)-Malate(perip)+4.0H+(perip)=>4.0H+(cytop)+1.0(S)-Malate(cytop)
   (S)-Malate [periplasmic] + 4 H+ [periplasmic] → (S)-Malate [cytoplasmic] + 4 H+ [cytoplasmic]
   Genes: B9J09_RS09710

12. 1.0(S)-Malate(perip)+1.0H+(perip)=>1.0H+(cytop)+1.0(S)-Malate(cytop)
   (S)-Malate [periplasmic] + H+ [periplasmic] → (S)-Malate [cytoplasmic] + H+ [cytoplasmic]
   Genes: B9J09_RS00360

13. 1.0Fe2+(cytop)=>1.0Fe2+(perip)
   Fe2+ [cytoplasmic] → Fe2+ [periplasmic]
   Genes: B9J09_RS08380

14. Fe2+(extr)<=>Fe2+(perip)
   Fe2+ [extracellular] ⇌ Fe2+ [periplasmic]

15. 1.0Fe2+(cytop)<=>1.0Fe2+(perip)
   Fe2+ [cytoplasmic] ⇌ Fe2+ [periplasmic]
   Genes: B9J09_RS03305

16. 1.0H2O(cytop)+1.0ATP(cytop)+1.0alpha-Kdo-(2->4)-alpha-Kdo-(2->6)-[4-P-L-Ara4N]-lipidIVA(cytop)=>1.0ADP(cytop)+1.0Orthophosphate(cytop)+1.0alpha-Kdo-(2->4)-alpha-Kdo-(2->6)-[4-P-L-Ara4N]-lipidIVA(perip)
   alpha-Kdo-(2->4)-alpha-Kdo-(2->6)-[4-P-L-Ara4N]-lipid IVA [cytoplasmic] + ATP [cytoplasmic] + H2O [cytoplasmic] → ADP [cytoplasmic] + alpha-Kdo-(2->4)-alpha-Kdo-(2->6)-[4-P-L-Ara4N]-lipid IVA [periplasmic] + Orthophosphate [cytoplasmic]
   Genes: B9J09_RS09250 or B9J09_RS11025

17. 1.0L-Glutamate5-semialdehyde(perip)+1.0H+(perip)=>1.0L-Glutamate5-semialdehyde(cytop)+1.0H+(cytop)
   L-Glutamate 5-semialdehyde [periplasmic] + H+ [periplasmic] → L-Glutamate 5-semialdehyde [cytoplasmic] + H+ [cytoplasmic]
   Genes: B9J09_RS03875 or B9J09_RS03880 or B9J09_RS01795

18. 1.04-Phospho-L-aspartate(perip)+1.0H+(perip)=>1.04-Phospho-L-aspartate(cytop)+1.0H+(cytop)
   H+ [periplasmic] + 4-Phospho-L-aspartate [periplasmic] → H+ [cytoplasmic] + 4-Phospho-L-aspartate [cytoplasmic]
   Genes: B9J09_RS03875 or B9J09_RS03880 or B9J09_RS01795

19. 1.0D-Glutamate(perip)+4.0H+(perip)=>1.0D-Glutamate(cytop)+4.0H+(cytop)
   4 H+ [periplasmic] + D-Glutamate [periplasmic] → D-Glutamate [cytoplasmic] + 4 H+ [cytoplasmic]
   Genes: B9J09_RS04980 or B9J09_RS02560

20. 1.03-Deoxy-D-manno-octulosonyl-lipidIV(A)(cytop)=>1.03-Deoxy-D-manno-octulosonyl-lipidIV(A)(perip)
   3-Deoxy-D-manno-octulosonyl-lipid IV(A) [cytoplasmic] → 3-Deoxy-D-manno-octulosonyl-lipid IV(A) [periplasmic]
   Genes: B9J09_RS10310

21. Glycolaldehyde(extr)<=>Glycolaldehyde(perip)
   Glycolaldehyde [extracellular] ⇌ Glycolaldehyde [periplasmic]

22. 1.0Glycolaldehyde(cytop)<=>1.0Glycolaldehyde(perip)
   Glycolaldehyde [cytoplasmic] ⇌ Glycolaldehyde [periplasmic]
   Genes: B9J09_RS03580

23. 1.0beta-Alanine(perip)+1.0H+(perip)=>1.0beta-Alanine(cytop)+1.0H+(cytop)
   beta-Alanine [periplasmic] + H+ [periplasmic] → beta-Alanine [cytoplasmic] + H+ [cytoplasmic]
   Genes: B9J09_RS03875 or B9J09_RS03880 or B9J09_RS01795

24. 1.0Isoniazid(cytop)+1.0H+(perip)=>1.0H+(cytop)+1.0Isoniazid(perip)
   Isoniazid [cytoplasmic] + H+ [periplasmic] → Isoniazid [periplasmic] + H+ [cytoplasmic]
   Genes: B9J09_RS04415 and B9J09_RS04420

25. 1.0Isoniazid(perip)+1.0H+(extr)=>1.0H+(perip)+1.0Isoniazid(extr)
   Isoniazid [periplasmic] + H+ [extracellular] → Isoniazid [extracellular] + H+ [periplasmic]
   Genes: B9J09_RS04415 and B9J09_RS04420

26. Selenate(extr)<=>Selenate(perip)
   Selenate [extracellular] ⇌ Selenate [periplasmic]

27. 1.0Selenate(perip)+1.0H+(perip)=>1.0Selenate(cytop)+1.0H+(cytop)
   Selenate [periplasmic] + H+ [periplasmic] → Selenate [cytoplasmic] + H+ [cytoplasmic]
   Genes: B9J09_RS10540

28. 1.0Selenate(cytop)=>1.0Selenate(perip)
   Selenate [cytoplasmic] → Selenate [periplasmic]
   Genes: B9J09_RS08380

29. 1.0Selenate(cytop)<=>1.0Selenate(perip)
   Selenate [cytoplasmic] ⇌ Selenate [periplasmic]
   Genes: B9J09_RS03305

30. 1.0H2O(cytop)+1.0ATP(cytop)+1.0KDO2-lipidIVA(cytop)=>1.0KDO2-lipidIVA(perip)+1.0ADP(cytop)+1.0Orthophosphate(cytop)
   ATP [cytoplasmic] + H2O [cytoplasmic] + KDO2-lipid IVA [cytoplasmic] → KDO2-lipid IVA [periplasmic] + ADP [cytoplasmic] + Orthophosphate [cytoplasmic]
   Genes: B9J09_RS09250 or B9J09_RS11025

31. 1.0(S)-2-Aminobutanoate(perip)+1.0H+(perip)=>1.0(S)-2-Aminobutanoate(cytop)+1.0H+(cytop)
   (S)-2-Aminobutanoate [periplasmic] + H+ [periplasmic] → (S)-2-Aminobutanoate [cytoplasmic] + H+ [cytoplasmic]
   Genes: B9J09_RS03875 or B9J09_RS03880 or B9J09_RS01795

32. 1.0D-Glutamate(perip)+1.0H+(perip)=>1.0D-Glutamate(cytop)+1.0H+(cytop)
   H+ [periplasmic] + D-Glutamate [periplasmic] → D-Glutamate [cytoplasmic] + H+ [cytoplasmic]
   Genes: B9J09_RS03875 or B9J09_RS03880 or B9J09_RS01795

33. Fumarate(extr)<=>Fumarate(perip)
   Fumarate [extracellular] ⇌ Fumarate [periplasmic]

34. 1.0Fumarate(perip)+4.0H+(perip)=>1.0Fumarate(cytop)+4.0H+(cytop)
   Fumarate [periplasmic] + 4 H+ [periplasmic] → Fumarate [cytoplasmic] + 4 H+ [cytoplasmic]
   Genes: B9J09_RS09710

35. 1.0Fumarate(perip)+1.0H+(perip)=>1.0Fumarate(cytop)+1.0H+(cytop)
   Fumarate [periplasmic] + H+ [periplasmic] → Fumarate [cytoplasmic] + H+ [cytoplasmic]
   Genes: B9J09_RS00360

36. L-Serine(extr)<=>L-Serine(perip)
   L-Serine [extracellular] ⇌ L-Serine [periplasmic]

37. 1.0L-Serine(perip)=>1.0L-Serine(cytop)
   L-Serine [periplasmic] → L-Serine [cytoplasmic]
   Genes: B9J09_RS03640

38. 1.0L-Serine(perip)+1.0H+(perip)=>1.0H+(cytop)+1.0L-Serine(cytop)
   L-Serine [periplasmic] + H+ [periplasmic] → L-Serine [cytoplasmic] + H+ [cytoplasmic]
   Genes: B9J09_RS03875 or B9J09_RS03880 or B9J09_RS01795

39. 1.0H2O(cytop)+1.0ATP(cytop)+1.0Isoniazid(cytop)=>1.0ADP(cytop)+1.0Orthophosphate(cytop)+1.0Isoniazid(perip)
   Isoniazid [cytoplasmic] + ATP [cytoplasmic] + H2O [cytoplasmic] → Isoniazid [periplasmic] + ADP [cytoplasmic] + Orthophosphate [cytoplasmic]
   Genes: B9J09_RS09250

40. 1.0Cystathionine(perip)+1.0H+(perip)=>1.0Cystathionine(cytop)+1.0H+(cytop)
   Cystathionine [periplasmic] + H+ [periplasmic] → Cystathionine [cytoplasmic] + H+ [cytoplasmic]
   Genes: B9J09_RS03875 or B9J09_RS03880 or B9J09_RS01795

41. 2-Oxoglutarate(extr)<=>2-Oxoglutarate(perip)
   2-Oxoglutarate [extracellular] ⇌ 2-Oxoglutarate [periplasmic]

42. 1.02-Oxoglutarate(perip)+1.0H+(perip)=>1.02-Oxoglutarate(cytop)+1.0H+(cytop)
   2-Oxoglutarate [periplasmic] + H+ [periplasmic] → 2-Oxoglutarate [cytoplasmic] + H+ [cytoplasmic]
   Genes: B9J09_RS00360

43. 1.02-Oxoglutarate(cytop)+1.0H+(cytop)=>1.02-Oxoglutarate(perip)+1.0H+(perip)
   2-Oxoglutarate [cytoplasmic] + H+ [cytoplasmic] → 2-Oxoglutarate [periplasmic] + H+ [periplasmic]
   Genes: B9J09_RS00360

44. Fe3+(extr)<=>Fe3+(perip)
   Fe3+ [extracellular] ⇌ Fe3+ [periplasmic]

45. 1.0Fe3+(cytop)<=>1.0Fe3+(perip)
   Fe3+ [cytoplasmic] ⇌ Fe3+ [periplasmic]
   Genes: B9J09_RS03305

46. L-Methionine(extr)<=>L-Methionine(perip)
   L-Methionine [extracellular] ⇌ L-Methionine [periplasmic]

47. 1.0L-Methionine(perip)+1.0H+(perip)=>1.0H+(cytop)+1.0L-Methionine(cytop)
   H+ [periplasmic] + L-Methionine [periplasmic] → L-Methionine [cytoplasmic] + H+ [cytoplasmic]
   Genes: B9J09_RS03875 or B9J09_RS03880 or B9J09_RS01795

48. 1.0L-Methionine(perip)=>1.0L-Methionine(cytop)
   L-Methionine [periplasmic] → L-Methionine [cytoplasmic]
   Genes: B9J09_RS03640

49. Citrate(extr)<=>Citrate(perip)
   Citrate [extracellular] ⇌ Citrate [periplasmic]

50. 1.0Citrate(perip)+1.0H+(perip)<=>1.0Citrate(cytop)+1.0H+(cytop)
   Citrate [periplasmic] + H+ [periplasmic] ⇌ Citrate [cytoplasmic] + H+ [cytoplasmic]
   Genes: B9J09_RS01455

51. 1.0Citrate(perip)+1.0H+(perip)=>1.0Citrate(cytop)+1.0H+(cytop)
   Citrate [periplasmic] + H+ [periplasmic] → Citrate [cytoplasmic] + H+ [cytoplasmic]
   Genes: B9J09_RS00360 or B9J09_RS01455

52. D-Galactose(extr)<=>D-Galactose(perip)
   D-Galactose [extracellular] ⇌ D-Galactose [periplasmic]

53. 1.0D-Galactose(perip)<=>1.0D-Galactose(cytop)
   D-Galactose [periplasmic] ⇌ D-Galactose [cytoplasmic]
   Genes: B9J09_RS03580

54. 1.0Orthophosphate(cytop)=>1.0Orthophosphate(perip)
   Orthophosphate [cytoplasmic] → Orthophosphate [periplasmic]
   Genes: B9J09_RS08380

55. 1.0H2O(cytop)+1.0ATP(cytop)+1.04-O-Phospho-alpha-Kdo-(2->6)-lipidIVA(cytop)=>1.0ADP(cytop)+1.04-O-Phospho-alpha-Kdo-(2->6)-lipidIVA(perip)+1.0Orthophosphate(cytop)
   4-O-Phospho-alpha-Kdo-(2->6)-lipid IVA [cytoplasmic] + ATP [cytoplasmic] + H2O [cytoplasmic] → ADP [cytoplasmic] + 4-O-Phospho-alpha-Kdo-(2->6)-lipid IVA [periplasmic] + Orthophosphate [cytoplasmic]
   Genes: B9J09_RS09250 or B9J09_RS11025

56. Oxygen(perip)<=>Oxygen(cytop)
   Oxygen [periplasmic] ⇌ Oxygen [cytoplasmic]

57. 1.0CoA(cytop)+1.0ATP(cytop)+1.06-Hydroxyhexanoicacid(perip)=>1.0Diphosphate(cytop)+1.0(S)-Hydroxyhexanoyl-CoA(cytop)+1.0AMP(cytop)
   CoA [cytoplasmic] + ATP [cytoplasmic] + 6-Hydroxyhexanoic acid [periplasmic] → (S)-Hydroxyhexanoyl-CoA [cytoplasmic] + Diphosphate [cytoplasmic] + AMP [cytoplasmic]
   Genes: B9J09_RS01275

58. Diphosphate(extr)<=>Diphosphate(perip)
   Diphosphate [extracellular] ⇌ Diphosphate [periplasmic]

59. D-Glyceraldehyde(extr)<=>D-Glyceraldehyde(perip)
   D-Glyceraldehyde [extracellular] ⇌ D-Glyceraldehyde [periplasmic]

60. 1.0D-Glyceraldehyde(cytop)<=>1.0D-Glyceraldehyde(perip)
   D-Glyceraldehyde [cytoplasmic] ⇌ D-Glyceraldehyde [periplasmic]
   Genes: B9J09_RS03580

61. L-Phenylalanine(extr)<=>L-Phenylalanine(perip)
   L-Phenylalanine [extracellular] ⇌ L-Phenylalanine [periplasmic]

62. 1.0L-Phenylalanine(perip)+1.0H+(perip)=>1.0L-Phenylalanine(cytop)+1.0H+(cytop)
   L-Phenylalanine [periplasmic] + H+ [periplasmic] → L-Phenylalanine [cytoplasmic] + H+ [cytoplasmic]
   Genes: B9J09_RS03875 or B9J09_RS03880 or B9J09_RS01795

63. 1.0L-Phenylalanine(perip)=>1.0L-Phenylalanine(cytop)
   L-Phenylalanine [periplasmic] → L-Phenylalanine [cytoplasmic]
   Genes: B9J09_RS03640

64. Orthophosphate(extr)<=>Orthophosphate(perip)
   Orthophosphate [extracellular] ⇌ Orthophosphate [periplasmic]

65. 1.0O-Succinyl-L-homoserine(perip)+1.0H+(perip)=>1.0H+(cytop)+1.0O-Succinyl-L-homoserine(cytop)
   O-Succinyl-L-homoserine [periplasmic] + H+ [periplasmic] → O-Succinyl-L-homoserine [cytoplasmic] + H+ [cytoplasmic]
   Genes: B9J09_RS03875 or B9J09_RS03880 or B9J09_RS01795

66. Selenite(extr)<=>Selenite(perip)
   Selenite [extracellular] ⇌ Selenite [periplasmic]

67. 1.0Selenite(cytop)<=>1.0Selenite(perip)
   Selenite [cytoplasmic] ⇌ Selenite [periplasmic]
   Genes: B9J09_RS03305

68. 1.0Selenite(perip)+1.0H+(perip)=>1.0H+(cytop)+1.0Selenite(cytop)
   Selenite [periplasmic] + H+ [periplasmic] → Selenite [cytoplasmic] + H+ [cytoplasmic]
   Genes: B9J09_RS10540

69. 1.0Selenite(cytop)=>1.0Selenite(perip)
   Selenite [cytoplasmic] → Selenite [periplasmic]
   Genes: B9J09_RS08380

70. 1.0L-Citrulline(perip)+1.0H+(perip)=>1.0H+(cytop)+1.0L-Citrulline(cytop)
   L-Citrulline [periplasmic] + H+ [periplasmic] → L-Citrulline [cytoplasmic] + H+ [cytoplasmic]
   Genes: B9J09_RS03875 or B9J09_RS03880 or B9J09_RS01795

71. 1.0Orotate(perip)+4.0H+(perip)=>1.0Orotate(cytop)+4.0H+(cytop)
   Orotate [periplasmic] + 4 H+ [periplasmic] → Orotate [cytoplasmic] + 4 H+ [cytoplasmic]
   Genes: B9J09_RS09710

72. HydrogenSulfide(extr)<=>HydrogenSulfide(perip)
   Hydrogen sulfide [extracellular] ⇌ Hydrogen sulfide [periplasmic]

73. 1.0Hydrogensulfide(perip)+1.0H+(perip)=>1.0Hydrogensulfide(cytop)+1.0H+(cytop)
   Hydrogen sulfide [periplasmic] + H+ [periplasmic] → H+ [cytoplasmic] + Hydrogen sulfide [cytoplasmic]
   Genes: B9J09_RS10540

74. 1.0Hydrogensulfide(cytop)<=>1.0Hydrogensulfide(perip)
   Hydrogen sulfide [cytoplasmic] ⇌ Hydrogen sulfide [periplasmic]
   Genes: B9J09_RS03305

75. 1.0Hydrogensulfide(cytop)=>1.0Hydrogensulfide(perip)
   Hydrogen sulfide [cytoplasmic] → Hydrogen sulfide [periplasmic]
   Genes: B9J09_RS08380

76. 1.0O-Phospho-L-homoserine(perip)+1.0H+(perip)=>1.0H+(cytop)+1.0O-Phospho-L-homoserine(cytop)
   O-Phospho-L-homoserine [periplasmic] + H+ [periplasmic] → O-Phospho-L-homoserine [cytoplasmic] + H+ [cytoplasmic]
   Genes: B9J09_RS03875 or B9J09_RS03880 or B9J09_RS01795

77. 1.0H2O(cytop)+1.0Lauroyl-KDO2-lipidIV(A)(cytop)+1.0ATP(cytop)=>1.0Lauroyl-KDO2-lipidIV(A)(perip)+1.0ADP(cytop)+1.0Orthophosphate(cytop)
   Lauroyl-KDO2-lipid IV(A) [cytoplasmic] + ATP [cytoplasmic] + H2O [cytoplasmic] → ADP [cytoplasmic] + Lauroyl-KDO2-lipid IV(A) [periplasmic] + Orthophosphate [cytoplasmic]
   Genes: B9J09_RS09250 or B9J09_RS11025

78. 1.0L-Homocysteine(perip)+1.0H+(perip)=>1.0L-Homocysteine(cytop)+1.0H+(cytop)
   L-Homocysteine [periplasmic] + H+ [periplasmic] → L-Homocysteine [cytoplasmic] + H+ [cytoplasmic]
   Genes: B9J09_RS03875 or B9J09_RS03880 or B9J09_RS01795

79. FastidianGum(cytop)=>FastidianGum(perip)
   Fastidian Gum [cytoplasmic] → Fastidian Gum [periplasmic]
   Genes: B9J09_RS03190 and B9J09_RS03180 and B9J09_RS03210

80. FastidianGum(perip)=>FastidianGum(extr)
   Fastidian Gum [periplasmic] → Fastidian Gum [extracellular]
   Genes: B9J09_RS03175

81. L-Isoleucine(extr)<=>L-Isoleucine(perip)
   L-Isoleucine [extracellular] ⇌ L-Isoleucine [periplasmic]

82. 1.0L-Isoleucine(perip)+1.0H+(perip)=>1.0L-Isoleucine(cytop)+1.0H+(cytop)
   L-Isoleucine [periplasmic] + H+ [periplasmic] → L-Isoleucine [cytoplasmic] + H+ [cytoplasmic]
   Genes: B9J09_RS03875 or B9J09_RS03880 or B9J09_RS01795

83. 1.0L-Isoleucine(perip)=>1.0L-Isoleucine(cytop)
   L-Isoleucine [periplasmic] → L-Isoleucine [cytoplasmic]
   Genes: B9J09_RS03640

84. 1.0Diphosphate(cytop)<=>1.0Diphosphate(perip)
   Diphosphate [cytoplasmic] ⇌ Diphosphate [periplasmic]
   Genes: B9J09_RS03305

85. Pyruvate(extr)<=>Pyruvate(perip)
   Pyruvate [extracellular] ⇌ Pyruvate [periplasmic]

86. Pyruvate(perip)+H+(perip)<=>Pyruvate(cytop)+H+(cytop)
   H+ [periplasmic] + Pyruvate [periplasmic] ⇌ Pyruvate [cytoplasmic] + H+ [cytoplasmic]

87. 1.06-Deoxy-L-galactose(perip)<=>1.06-Deoxy-L-galactose(cytop)
   6-Deoxy-L-galactose [periplasmic] ⇌ 6-Deoxy-L-galactose [cytoplasmic]
   Genes: B9J09_RS03580

88. L-Threonine(extr)<=>L-Threonine(perip)
   L-Threonine [extracellular] ⇌ L-Threonine [periplasmic]

89. 1.0L-Threonine(perip)+1.0H+(perip)=>1.0L-Threonine(cytop)+1.0H+(cytop)
   L-Threonine [periplasmic] + H+ [periplasmic] → L-Threonine [cytoplasmic] + H+ [cytoplasmic]
   Genes: B9J09_RS03875 or B9J09_RS03880 or B9J09_RS01795

90. 1.0L-Threonine(cytop)+1.0H+(perip)<=>1.0H+(cytop)+1.0L-Threonine(perip)
   L-Threonine [cytoplasmic] + H+ [periplasmic] ⇌ L-Threonine [periplasmic] + H+ [cytoplasmic]
   Genes: B9J09_RS08215

91. 1.0L-Threonine(perip)=>1.0L-Threonine(cytop)
   L-Threonine [periplasmic] → L-Threonine [cytoplasmic]
   Genes: B9J09_RS03640

92. 1.0D-Glutamine(perip)+1.0H+(perip)=>1.0D-Glutamine(cytop)+1.0H+(cytop)
   H+ [periplasmic] + D-Glutamine [periplasmic] → D-Glutamine [cytoplasmic] + H+ [cytoplasmic]
   Genes: B9J09_RS03875 or B9J09_RS03880 or B9J09_RS01795

93. D-Glucosamine(extr)<=>D-Glucosamine(perip)
   D-Glucosamine [extracellular] ⇌ D-Glucosamine [periplasmic]

94. D-Glucosamine(perip)<=>D-Glucosamine(cytop)
   D-Glucosamine [periplasmic] ⇌ D-Glucosamine [cytoplasmic]

95. 1.0H2O(cytop)+1.0ATP(cytop)+1.0Phosphatidylglycerol(cytop)=>1.0ADP(cytop)+1.0Orthophosphate(cytop)+1.0Phosphatidylglycerol(perip)
   Phosphatidylglycerol [cytoplasmic] + ATP [cytoplasmic] + H2O [cytoplasmic] → Phosphatidylglycerol [periplasmic] + ADP [cytoplasmic] + Orthophosphate [cytoplasmic]
   Genes: B9J09_RS09250 or B9J09_RS11025

96. 1.03,4-Dihydroxy-L-phenylalanine(perip)+1.0H+(perip)=>1.03,4-Dihydroxy-L-phenylalanine(cytop)+1.0H+(cytop)
   H+ [periplasmic] + 3,4-Dihydroxy-L-phenylalanine [periplasmic] → 3,4-Dihydroxy-L-phenylalanine [cytoplasmic] + H+ [cytoplasmic]
   Genes: B9J09_RS03875 or B9J09_RS03880 or B9J09_RS01795

97. 1.0L-Homoserine(perip)+1.0H+(perip)=>1.0L-Homoserine(cytop)+1.0H+(cytop)
   L-Homoserine [periplasmic] + H+ [periplasmic] → L-Homoserine [cytoplasmic] + H+ [cytoplasmic]
   Genes: B9J09_RS03875 or B9J09_RS03880 or B9J09_RS01795

98. Ammonia(extr)<=>Ammonia(perip)
   Ammonia [extracellular] ⇌ Ammonia [periplasmic]

99. L-Lysine(extr)<=>L-Lysine(perip)
   L-Lysine [extracellular] ⇌ L-Lysine [periplasmic]

100. 1.0L-Lysine(perip)=>1.0L-Lysine(cytop)
   L-Lysine [periplasmic] → L-Lysine [cytoplasmic]
   Genes: B9J09_RS03640

101. 1.0H+(perip)+1.0L-Lysine(perip)=>1.0H+(cytop)+1.0L-Lysine(cytop)
   L-Lysine [periplasmic] + H+ [periplasmic] → L-Lysine [cytoplasmic] + H+ [cytoplasmic]
   Genes: B9J09_RS03875 or B9J09_RS03880 or B9J09_RS01795

102. 1.0Chorismate(perip)+1.0H+(perip)=>1.0Chorismate(cytop)+1.0H+(cytop)
   H+ [periplasmic] + Chorismate [periplasmic] → Chorismate [cytoplasmic] + H+ [cytoplasmic]
   Genes: B9J09_RS00360

103. 1.04-O-Phospho-alpha-Kdo-(2->6)-lipidIVA(cytop)=>1.04-O-Phospho-alpha-Kdo-(2->6)-lipidIVA(perip)
   4-O-Phospho-alpha-Kdo-(2->6)-lipid IVA [cytoplasmic] → 4-O-Phospho-alpha-Kdo-(2->6)-lipid IVA [periplasmic]
   Genes: B9J09_RS10310

104. Formate(extr)<=>Formate(perip)
   Formate [extracellular] ⇌ Formate [periplasmic]

105. Formate(perip)<=>Formate(cytop)
   Formate [periplasmic] ⇌ Formate [cytoplasmic]

106. 1.0ADP(cytop)+1.0H+(perip)=>1.0H+(cytop)+1.0ADP(perip)
   ADP [cytoplasmic] + H+ [periplasmic] → ADP [periplasmic] + H+ [cytoplasmic]
   Genes: B9J09_RS11465

107. 1.0alpha-Kdo-(2->4)-alpha-Kdo-(2->6)-[4-P-L-Ara4N]-lipidIVA(cytop)=>1.0alpha-Kdo-(2->4)-alpha-Kdo-(2->6)-[4-P-L-Ara4N]-lipidIVA(perip)
   alpha-Kdo-(2->4)-alpha-Kdo-(2->6)-[4-P-L-Ara4N]-lipid IVA [cytoplasmic] → alpha-Kdo-(2->4)-alpha-Kdo-(2->6)-[4-P-L-Ara4N]-lipid IVA [periplasmic]
   Genes: B9J09_RS10310

108. H2O(extr)<=>H2O(perip)
   H2O [extracellular] ⇌ H2O [periplasmic]

109. L-Glutamate(extr)<=>L-Glutamate(perip)
   L-Glutamate [extracellular] ⇌ L-Glutamate [periplasmic]

110. 1.0L-Glutamate(perip)+4.0H+(perip)=>1.0L-Glutamate(cytop)+4.0H+(cytop)
   4 H+ [periplasmic] + L-Glutamate [periplasmic] → L-Glutamate [cytoplasmic] + 4 H+ [cytoplasmic]
   Genes: B9J09_RS04980 or B9J09_RS02560

111. 1.0L-Glutamate(perip)=>1.0L-Glutamate(cytop)
   L-Glutamate [periplasmic] → L-Glutamate [cytoplasmic]
   Genes: B9J09_RS03640

112. 1.0L-Glutamate(perip)+1.0H+(perip)=>1.0L-Glutamate(cytop)+1.0H+(cytop)
   H+ [periplasmic] + L-Glutamate [periplasmic] → L-Glutamate [cytoplasmic] + H+ [cytoplasmic]
   Genes: B9J09_RS03875 or B9J09_RS03880 or B9J09_RS01795

113. 1.03-Sulfino-L-alanine(perip)+1.0H+(perip)=>1.0H+(cytop)+1.03-Sulfino-L-alanine(cytop)
   3-Sulfino-L-alanine [periplasmic] + H+ [periplasmic] → 3-Sulfino-L-alanine [cytoplasmic] + H+ [cytoplasmic]
   Genes: B9J09_RS03875 or B9J09_RS03880 or B9J09_RS01795

114. 1.0H2O(cytop)+1.0ATP(cytop)+1.0Phosphatidylethanolamine(cytop)=>1.0ADP(cytop)+1.0Orthophosphate(cytop)+1.0Phosphatidylethanolamine(perip)
   Phosphatidylethanolamine [cytoplasmic] + ATP [cytoplasmic] + H2O [cytoplasmic] → ADP [cytoplasmic] + Phosphatidylethanolamine [periplasmic] + Orthophosphate [cytoplasmic]
   Genes: B9J09_RS09250 or B9J09_RS11025

115. alpha,alpha-Trehalose(extr)<=>alpha,alpha-Trehalose(perip)
   alpha,alpha-Trehalose [extracellular] ⇌ alpha,alpha-Trehalose [periplasmic]

116. 1.0Glycerol(cytop)<=>1.0Glycerol(perip)
   Glycerol [cytoplasmic] ⇌ Glycerol [periplasmic]
   Genes: B9J09_RS03580

117. Glycerol(extr)<=>Glycerol(perip)
   Glycerol [extracellular] ⇌ Glycerol [periplasmic]

118. L-Ornithine(extr)<=>L-Ornithine(perip)
   L-Ornithine [extracellular] ⇌ L-Ornithine [periplasmic]

119. 1.0L-Ornithine(perip)+1.0H+(perip)=>1.0H+(cytop)+1.0L-Ornithine(cytop)
   L-Ornithine [periplasmic] + H+ [periplasmic] → L-Ornithine [cytoplasmic] + H+ [cytoplasmic]
   Genes: B9J09_RS03875 or B9J09_RS03880 or B9J09_RS01795

120. Glycine(extr)<=>Glycine(perip)
   Glycine [extracellular] ⇌ Glycine [periplasmic]

121. 1.0Glycine(perip)=>1.0Glycine(cytop)
   Glycine [periplasmic] → Glycine [cytoplasmic]
   Genes: B9J09_RS03640

122. 1.0Glycine(perip)+1.0H+(perip)=>1.0Glycine(cytop)+1.0H+(cytop)
   Glycine [periplasmic] + H+ [periplasmic] → Glycine [cytoplasmic] + H+ [cytoplasmic]
   Genes: B9J09_RS03875 or B9J09_RS03880 or B9J09_RS01795

123. L-Valine(extr)<=>L-Valine(perip)
   L-Valine [extracellular] ⇌ L-Valine [periplasmic]

124. 1.0L-Valine(perip)+1.0H+(perip)=>1.0L-Valine(cytop)+1.0H+(cytop)
   L-Valine [periplasmic] + H+ [periplasmic] → L-Valine [cytoplasmic] + H+ [cytoplasmic]
   Genes: B9J09_RS03875 or B9J09_RS03880 or B9J09_RS01795

125. 1.0L-Valine(perip)=>1.0L-Valine(cytop)
   L-Valine [periplasmic] → L-Valine [cytoplasmic]
   Genes: B9J09_RS03640

126. 1.0Lauroyl-KDO2-lipidIV(A)(cytop)=>1.0Lauroyl-KDO2-lipidIV(A)(perip)
   Lauroyl-KDO2-lipid IV(A) [cytoplasmic] → Lauroyl-KDO2-lipid IV(A) [periplasmic]
   Genes: B9J09_RS10310